# 4-hydroxy-tetrahydrodipicolinate reductase
EC 1.17.1.8
Class: Oxidoreductases > Acting on CH or CH2 groups > With NAD+ or NADP+ as acceptor
Systematic name: (S)-2,3,4,5-tetrahydropyridine-2,6-dicarboxylate:NAD(P)+ 4-oxidoreductase
Also called: dihydrodipicolinate reductase (incorrect); dihydrodipicolinic acid reductase (incorrect); 2,3,4,5-tetrahydrodipicolinate:NAD(P)+ oxidoreductase (incorrect); dapB (gene name)

[Reaction]
- (S)-2,3,4,5-tetrahydropyridine-2,6-dicarboxylate + NAD(P)+ + H2O = (2S,4S)-4-hydroxy-2,3,4,5-tetrahydrodipicolinate + NAD(P)H + H+

[Reactions in KEGG]
- 2,3,4,5-Tetrahydrodipicolinate + NAD+ + H2O <=> (2S,4S)-4-Hydroxy-2,3,4,5-tetrahydrodipicolinate + NADH + H+ (R04198)
- 2,3,4,5-Tetrahydrodipicolinate + NADP+ + H2O <=> (2S,4S)-4-Hydroxy-2,3,4,5-tetrahydrodipicolinate + NADPH + H+ (R04199)

[Substrates]
- (S)-2,3,4,5-tetrahydropyridine-2,6-dicarboxylate; NAD+; NADP+; H2O

[Products]
- (2S,4S)-4-hydroxy-2,3,4,5-tetrahydrodipicolinate; NADH; NADPH; H+

[Pathways]
- Monobactam biosynthesis (map00261)
- Lysine biosynthesis (map00300)
- Metabolic pathways (map01100)
- Biosynthesis of secondary metabolites (map01110)
- Microbial metabolism in diverse environments (map01120)

[Comment]
- The substrate of the enzyme was initially thought to be (S)-2,3-dihydrodipicolinate [1], and the enzyme was classified accordingly as EC 1.3.1.26, dihydrodipicolinate reductase. Later studies of the enzyme from the bacterium Escherichia coli have suggested that the actual substrate of the enzyme is (2S,4S)-4-hydroxy-2,3,4,5-tetrahydrodipicolinate, and that its activity includes a dehydration step [2], and thus the enzyme has been reclassified as 4-hydroxy-tetrahydrodipicolinate reductase. However, the identity of the substrate is still controversial, as more recently it has been suggested that it may be (S)-2,3-dihydrodipicolinate after all [3].

[Orthologs]
- 4-hydroxy-tetrahydrodipicolinate reductase (dapB, K00215): Arabidopsis AT2G44040, AT3G59890; E. coli dapB

[History]
- EC 1.17.1.8 created 1976 as EC 1.3.1.26, transferred 2013 to EC 1.17.1.8, modified 2020

[References]
- Farkas W and Gilvarg C. The reduction step in diaminopimelic acid biosynthesis. J Biol Chem 240:4717-22 (1965) PMID:4378965
- Devenish SR et al. NMR studies uncover alternate substrates for dihydrodipicolinate synthase and suggest that dihydrodipicolinate reductase is also a dehydratase. J Med Chem 53:4808-12 (2010) PMID:20503968
- Karsten WE et al. Identification of 2, 3-dihydrodipicolinate as the product of the dihydrodipicolinate synthase reaction from Escherichia coli. Arch Biochem Biophys 653:50-62 (2018) PMID:29944868
